Regulon: JLO regulon
Species: Arabidopsis thaliana
Database: AGRIS AtRegNet
Regulator gene: AT4G00220, Lateral organ boundaries (LOB) domain family protein

Activated targets (2):
- HAK5 (AT4G13420), high affinity K+ transporter 5: direct, Activation et al., PMID 23825216
- VND7 (AT1G71930), vascular related NAC-domain protein 7: direct, PMID 25265867
